Unfolded protein response
The unfolded protein response in multiple sclerosis. Sarrabeth Stone, et al. Front Neurosci. 2015;9:264. PMC4518158, F1

The unfolded protein response. (A) The PERK pathway. Under conditions of ER stress the PERK protein becomes activated by homodimerization and autophosphorylation. p-PERK phosphorylates eIF2α which represses eIF2B, resulting in reduced ER load through inhibition of global protein synthesis and inducation of cytoprotective genes by preferentially stimulating translation of ATF4. ATF4 also enhances the expression of CHOP, which negatively regulates p-eIF2α levels through the production of GADD34 that binds PP1 and dephosphorylates eIF2α. (B) The IRE1 pathway. IRE1 is activated by homodimerization and autophosphorylation in conditions of ER stress. p-IRE1 splices XBP1 mRNA to produce the sXBP1, which induces cytoprotective genes and ER expansion. IRE1 also induces mRNA degradation via RIDD to help reduce ER load. (C) The ATF6 pathway. ER stress results in the translocation of ATF6 to the Golgi complex where it is activated by proteolytic cleavage by the proteases S1P and S2P resulting in the 50 kDa cleaved ATF6 fragment, which stimulates the expression of chaperones.

Automatic matches of the figure's words to Homo sapiens gene names (unchecked): ATF6, XBP1, EIF2A, ATF4
Automatic matches of the figure's words to Mus musculus gene names (unchecked): Atf6, Xbp1, Eif2a, Atf4
